Additional established and investigational therapeutic targets in chronic myelomonocytic leukemia
Chronic myelomonocytic leukemia: molecular pathogenesis and therapeutic innovations. Ludovica Marando, et al. Haematologica. 2025 Jan 01;110(1). PMC11694134, F5

Additional established and investigational therapeutic targets in chronic myelomonocytic leukemia. *Indicates targets that have shown promise in preclinical models and are in early phase clinical trials. Chronic myelomonocytic leukemia (CMML) cells exhibit hypersensitivity to granulocyte-macrophage colony-stimulating factor (GM-CSF) in hematopoietic progenitor colony-formation assays. Activation of the GM-CSF receptor leads to activation of the JAK/STAT pathway, which leads to a specific STAT-5 signature in CMML, giving the rationale for JAK2 inhibitors currently in clinical trials. Lenzilumab is an engineered human immunoglobulin monoclonal antibody, with high affinity for human GM-CSF, which has shown activity in preclinical models of CMML and in phase I clinical trials. Increased activation of the NLRP3 inflammasome, especially in the presence of mutant RAS, contributes to the release of proinflammatory cytokines, interleukin (IL)-1β in particular. Canakinumab is a human anti-IL-1β monoclonal antibody and DFV890 is a new oral NLRP3 inhibitor, both currently in clinical trials. Leukocyte immunoglobulin-like receptor (LILRB4) negatively regulates immune cell activation via T-cell suppression and has been shown to have increased expression in both CMML and acute myeloid leukemia (AML) with a monocytic component. IO-202 is an antagonist antibody targeting LILRB4 in a phase I clinical trial in AML and CMML. CD123 is the a-subunit of IL-3 receptor. Its expression on islands of clonal plasmacytoid dendritic cells in the bone marrow of CMML patients correlates with an increased risk of AML transformation. CD123 is also found on myeloid progenitors and monocytes, and is involved in the proliferation and differentiation of myeloid cells. Tagraxofusp is a recombinant cytotoxin which consists of human IL3 fused to a truncated diphtheria toxin currently approved for blastic plasmacytoid dendritic cell neoplasm and in clinical trials for CMML. Aberrant splicing is a common feature in CMML. H3B-8800 and CTX-712 are modulators of the spliceosome, believed to induce synthetic lethality in cells that already have a spliceosome dysfunction. These agents are currently in clinical trials in CMML and other myeloid malignancies. Epigenetic dysregulation plays an important role in CMML and other hematologic malignancies. EP31670 is a dual BRD4 and CBP/p300 inhibitor that is currently in early phase clinical trials. Similarly, DNA-methyltransferase inhibitors and histone deacetylase inhibitors, such as panobinostat, attempt to re-establish impaired epigenetic regulation. Ascorbic acid enhances the activity of TET2 also aiming to improve epigenetic deregulation, and is currently in clinical trials. Although targetable, IDH1/2 and FLT3 are very infrequently mutated in CMML, and inhibitors of these proteins are rarely prescribed in CMML. pDC: plasmacytoid dendritic cells; HDAC: histone deacetylase; DNMT: DNA-methyltransferase; 5mC: 5-methylcytosine; 5hmC: 5-hydroxymethylcytosine

Possible Homo sapiens genes, matched automatically to the figure's text: IL1B, NLRP3, BCL2, HOXA9, BRD4, LILRB4, PDC, TET2
